Reaction class: C1c-C1y:C6a+*-*+C1y:C1a+C5a-C1a+C5x; C5a-C5x:S2a+*-*+C1y:C1c+O5a-C1y+O5x
KEGG reaction class RC02828 (atom-type changes at the reaction centre, the different atoms and the matched atoms)

[Substrate-product pairs]
- (S)-Methylmalonyl-CoA / 6-Deoxyerythronolide B
- (S)-Methylmalonyl-CoA / Narbonolide
- Methylmalonyl-CoA / 8,8a-Deoxyoleandolide

[Reactions]
- Propanoyl-CoA + 6 (S)-Methylmalonyl-CoA + 6 NADPH + 6 H+ <=> 6-Deoxyerythronolide B + 7 CoA + 6 CO2 + H2O + 6 NADP+ (R00918)
- Malonyl-CoA + 6 Methylmalonyl-CoA + 6 NADPH + 6 H+ <=> 8,8a-Deoxyoleandolide + 7 CoA + 7 CO2 + H2O + 6 NADP+ (R06453)
- 6 (S)-Methylmalonyl-CoA + Malonyl-CoA + 5 NADPH + 5 H+ <=> Narbonolide + 7 CoA + 7 CO2 + 5 NADP+ + 2 H2O (R06459)

[Pathways]
- Biosynthesis of 12-, 14- and 16-membered macrolides (rn00522)
- Metabolic pathways (rn01100)
- Biosynthesis of secondary metabolites (rn01110)

[Orthologs]
- 6-deoxyerythronolide-B synthase EryAI [EC:2.3.1.94] (K10817)
- narbonolide/10-deoxymethynolide synthase [EC:2.3.1.240 2.3.1.239] (K16000)
- narbonolide/10-deoxymethynolide synthase [EC:2.3.1.240 2.3.1.239] (K16001)
- narbonolide/10-deoxymethynolide synthase [EC:2.3.1.240 2.3.1.239] (K16002)
- narbonolide synthase [EC:2.3.1.240] (K16003)
- 8,8a-deoxyoleandolide synthase 1 (K16007)
- 6-deoxyerythronolide B synthase EryAII [EC:2.3.1.94] (K24563)
- 6-deoxyerythronolide B synthase EryAIII [EC:2.3.1.94] (K24564)
- 8,8a-deoxyoleandolide synthase 2 (K24565)
- 8,8a-deoxyoleandolide synthase 3 (K24566)
